(2S)-2-Amino-8-hydroxydecanoic acid (cpd35619) in ModelSEED biochemistry

formula C10H21NO3, charge 0, mass 203.281; SMILES CC[C@@H](O)CCCCC[C@H]([NH3+])C(=O)[O-]; InChIKey ZIWHLYJGRCIXQX-BDAKNGLRSA-N

Synonyms: L-2-amino-8-hydroxydecanoate; L-2-amino-8-hydroxydecanoic acid

MetaCyc CPD-17972

Formed in:
- NADPH + O2 + H+ + L-2-aminodecanoate => H2O + NADP + (2S)-2-Amino-8-hydroxydecanoic acid (rxn44627)
Consumed in:
- NADP + (2S)-2-Amino-8-hydroxydecanoic acid <=> NADPH + H+ + L-2-amino-8-oxodecanoate (rxn44757)